Organism: Xylella fastidiosa (strain Temecula1 / ATCC 700964)

Sub-pathway: CDP-diacylglycerol from sn-glycerol 3-phosphate
Step 1 of 3: Glycerol-3-phosphate acyltransferase, gene plsB (PD_0316), UniProt Q87EJ1, EC 2.3.1.15
  sn-glycerol 3-phosphate + an acyl-CoA = a 1-acyl-sn-glycero-3-phosphate + CoA [RHEA:15325]
  Location: Cell inner membrane; Peripheral membrane protein; Cytoplasmic side
  Evidence for the pathway: by sequence model

Pathway: CDP-diacylglycerol biosynthesis (phospholipid metabolism) in Xylella fastidiosa (strain Temecula1 / ATCC 700964).
